SOX7 (Homo sapiens): relations recorded in Comparative Toxicogenomics Database
This database curates links between chemicals and genes. Its gene-to-gene pairs are inferred by rule, often only because both genes are linked to the same chemical, so the cited papers may not show a direct effect.

SOX7 is affected by 17beta-estradiol [PMID 20660070]; CGP 52608 [PMID 28238834]; N(alpha)-methyl-L-tryptophan [PMID 31054353]; S-(1,2-dichlorovinyl)-L-cysteine [PMID 35811015]; aflatoxin B1 [PMID 21641981]; all-trans-retinoic acid [PMID 16604517, 17138961, 21934132, 31600526]; benzo[a]pyrene [PMID 27901495]; bis(2-ethylhexyl) phthalate [PMID 31163220]; bisphenol A [PMID 31601247]; butan-1-ol [PMID 29432896]; cisplatin [PMID 27392435]; copper(II) sulfate [PMID 19549813]; dicrotophos [PMID 28302478]; doxorubicin [PMID 29803840]; formaldehyde [PMID 20655997]; indometacin [PMID 16984733]; lipopolysaccharide [PMID 35811015]; methylisothiazolinone [PMID 31629900]; potassium dichromate [PMID 23718831]; progesterone [PMID 20660070]; sodium dodecyl sulfate [PMID 31734321]; thimerosal [PMID 27188386]; trichostatin A [PMID 24935251]; valproic acid [PMID 24935251, 25979313].
SOX7 is in a complex with RORA.